Ddx5 (MGI:MGI:105037)
Organism: Mus musculus
Type: Gene Ontology causal activity model

Annotated activities:
- Ddx5 has RNA binding [direct assay: PMID 22665494]
- Ddx5 acts causally upstream of or within circadian rhythm (occurs in fibroblast) [mutant phenotype: PMID 22767893]
- Ddx5 acts causally upstream of or within protein import into nucleus [genetic interaction: PMID 22665494]
- Ddx5 acts causally upstream of or within positive regulation of DNA-templated transcription [direct assay: PMID 15464984]
- Ddx5 has protein binding; input Nupr1 [physical interaction: PMID 19723804]
- Ddx5 has protein binding; input Per2 [physical interaction: PMID 22767893]
- Ddx5 has protein binding; input Dhx9 [physical interaction: PMID 22767893]
- Ddx5 has protein binding; input Smad3 [physical interaction: PMID 15464984]
- Ddx5 has transcription coregulator activity [direct assay: PMID 15464984]
Other statements:
- Ddx5 (located in nucleus) [curator inference: PMID 15464984]
- Ddx5 (part of ribonucleoprotein complex) [sequence orthology: PMID 18809582]